Regulator: N-[4-[2-ethyl-4-(3-methylphenyl)-5-thiazolyl]-2-pyridinyl]benzamide
Type: chemical
Organism: Homo sapiens
Identifier: CHEBI:91360

Targets:
N-[4-[2-ethyl-4-(3-methylphenyl)-5-thiazolyl]-2-pyridinyl]benzamide (chemical) down-regulates the activity of MAPK11 by chemical inhibition. PMID 16162000
N-[4-[2-ethyl-4-(3-methylphenyl)-5-thiazolyl]-2-pyridinyl]benzamide (chemical) down-regulates the activity of MAPK14 by chemical inhibition. PMID 16162000